Causal activity model. Organism: Mus musculus.

1. activity of Col6a1 [mutant phenotype: PMID 14625552]
   is causally upstream of or within muscle contraction [mutant phenotype: PMID 14625552]
2. activity of Col6a1 [mutant phenotype: PMID 14625552]
   is causally upstream of or within skeletal muscle tissue development [mutant phenotype: PMID 14625552]
3. activity of Col6a1 [mutant phenotype: PMID 14625552]
   is causally upstream of or within apoptotic process [mutant phenotype: PMID 14625552]
4. activity of Col6a1 [mutant phenotype: PMID 14625552]
   is causally upstream of or within mitochondrion organization [mutant phenotype: PMID 14625552]
5. activity of Col6a1 [mutant phenotype: PMID 14625552]
   is causally upstream of or within response to xenobiotic stimulus [mutant phenotype: PMID 14625552]
6. activity of Col6a1 [mutant phenotype: PMID 14625552]
   is causally upstream of or within apoptotic nuclear changes [mutant phenotype: PMID 14625552]

Gene products: Col6a1

Model: Col6a1 mouse PMID:14625552